# HMGN3
Organism: Homo sapiens
Identifier: Q15651
Protein name: High mobility group nucleosome-binding domain-containing protein 3

Regulation collected from pathway and interaction resources:
Signalling regulators without a cited paper, each activates HMGN3: CDK9 [Wang]
ARX (Homeobox protein ARX) represses transcription of HMGN3 [ExTRI, NTNU.Curated; PMID 22355284]

Intercellular roles and location: intracellular